Pathway figure: How the embryo makes a limb: determination, polarity and identity
Paper: How the embryo makes a limb: determination, polarity and identity. Cheryll Tickle. J Anat. 2015 Oct;227(4):418-430. PMC4580101, F5
Possible Homo sapiens genes, matched automatically to the figure's text: GLI3, FGF8, SHH, HAND2, HOXA10, HOXA13, HOXA11, HOXD10, HOXD11, HOXD13, HOXD12

Caption: Diagram showing a side view of an early wing/forelimb bud (equivalent to stage 17 in Fig.), showing a scheme outlining the molecular interactions that lead to the formation of the polarizing region expressing Shh at the posterior of the wing/forelimb bud. Not all known components of the regulatory pathway are illustrated (see Osterwalder et al. for more details). A, anterior; P, posterior; RA, retinoic acid.
